Zfp809 (MGI:MGI:2143362)
Organism: Mus musculus
Type: Gene Ontology causal activity model

Annotated activities:
- Zfp809 acts causally upstream of or within innate immune response [PMID 19270682]
- Zfp809 acts causally upstream of or within negative regulation of single stranded viral RNA replication via double stranded DNA intermediate [PMID 19270682]
- Zfp809 has protein binding; input Trim28 [PMID 19270682]
- Zfp809 has sequence-specific DNA binding [PMID 19270682]
Other statements:
- Zfp809 (located in nucleus) [PMID 19270682]